TMEM44-AS1 (Homo sapiens): relations recorded in Comparative Toxicogenomics Database

TMEM44-AS1 is affected by 4,4'-sulfonyldiphenol [PMID 31601247]; Lactic Acid [PMID 30851411]; cyclosporin A [PMID 27989131]; fulvestrant [PMID 31601247]; methylmercury chloride [PMID 28001369]; valproic acid [PMID 29154799].